DNAH1 (Homo sapiens): relations recorded in Comparative Toxicogenomics Database
Pathway Commons computed the links between genes from records about chemicals. Many just mean that two genes share a chemical or a treatment in the cited papers.

DNAH1 has its expression controlled by FGF2 [PMID 37664457]; INS [PMID 28628672].
DNAH1 has its state changed by AQP7 [PMID 11972053, 32406909]; AQP9 [PMID 11972053, 19341753, 32406909]; AS3MT [PMID 28537708, 32406909]; CTSL [PMID 23968587, 32406909]; GSTO1 [PMID 16930657, 32406909]; PNP [PMID 12928150, 19248796, 32406909]; SLCO1B1 [PMID 16479312, 32406909].
DNAH1 is affected by 3-isobutyl-1-methyl-7H-xanthine [PMID 28628672]; Aflatoxin B2 alpha [PMID 30157460]; Arsenic [PMID 32603190]; CGP 52608 [PMID 28238834]; Cuprizon [PMID 34122009]; Mercury [PMID 16823088]; N(alpha)-methyl-L-tryptophan [PMID 31054353]; O-methyleugenol [PMID 32234424]; acrylamide [PMID 32763439]; aflatoxin B1 [PMID 30157460, 32234424]; arsenite(3-) [PMID 32406909]; benzo[a]pyrene [PMID 27901495, 30157460, 32234424]; benzo[e]pyrene [PMID 30157460]; bis(2-ethylhexyl) phthalate [PMID 31163220]; bisphenol A [PMID 28628672, 31715268]; bisphenol F [PMID 28628672]; cisplatin [PMID 27392435]; dexamethasone [PMID 28628672]; haloperidol [PMID 34122009]; indometacin [PMID 28628672]; ivermectin [PMID 32959892]; methapyrilene [PMID 30157460]; p-chloromercuribenzoic acid [PMID 27188386]; silicon dioxide [PMID 25895662]; sodium arsenite [PMID 29301061].
DNAH1 is affected by sunitinib [PMID 31533062]; tris(2-butoxyethyl) phosphate [PMID 29024780]; valproic acid [PMID 29154799].
DNAH1 is in a complex with G3BP1; RORA.